Curated chemical-gene interactions, Comparative Toxicogenomics Database
Organism: Salmo salar

The compound results in increased expression of:
- PPARG (PMID 24880017)

Compound: Clofibrate (MeSH D002994)
